# ABCB8
Organism: Homo sapiens

Complexes listed under this subunit:
- ABCB8 x8 [PDB; PDB:7ehl, PDB:5och]